Target: IGF2BP1
Organism: Homo sapiens
Identifier: Q9NZI8
Protein name: Insulin-like growth factor 2 mRNA-binding protein 1

Regulation collected from pathway and interaction resources:
1. CTNNB1 (Catenin beta-1) activates IGF2BP1 [HPRD, Wang; PMID 16778892]
2. Signalling regulators without a cited paper, each activates IGF2BP1: TCF7L2 [Wang]
3. MYC (Myc proto-oncogene protein) induces transcription of IGF2BP1 [ExTRI, HTRIdb, TRRUST, DoRothEA confidence D; PMID 21252116, 21779431, 18414489]
4. AR (Androgen receptor) regulates transcription of IGF2BP1 [HTRIdb; PMID 20610535]
5. hsa-let-7b-5p targets the mRNA of IGF2BP1 [miRTarBase; PMID 21252116, 23824794]
6. hsa-let-7a targets the mRNA of IGF2BP1 [miRTarBase; PMID 21252116]
7. hsa-let-7g targets the mRNA of IGF2BP1 [miRTarBase, miRecords; PMID 18413726]
8. hsa-miR-193a-5p targets the mRNA of IGF2BP1 [miRTarBase; PMID 26917013]
9. hsa-miR-491 targets the mRNA of IGF2BP1 [miRTarBase; PMID 27158341]
10. hsa-miR-625 targets the mRNA of IGF2BP1 [miRTarBase; PMID 24632613]
11. hsa-miR-9 targets the mRNA of IGF2BP1 [miRTarBase; PMID 26547929]
12. hsa-miR-93 targets the mRNA of IGF2BP1 [miRTarBase; PMID 32761127]
13. hsa-miR-98 targets the mRNA of IGF2BP1 [miRTarBase; PMID 32428701]
14. Binding partners, no direction known: HNRNPU [HINT, IntAct; PMID 19029303, 26496610, 35271311]; STAU1 [HINT, IntAct; PMID 19029303, 35271311]; YBX1 [HINT, IntAct; PMID 19029303, 35271311]

Intercellular roles and location: intracellular
NetPath pathways: Brain-derived neurotrophic factor (BDNF)